Left side:
- 3-O-[alpha-Neu5Ac-(2->3)-beta-D-Gal-(1->3)-alpha-D-GalNAc]-L-Thr-[protein]: GENERIC:16762; reactive part N-acetyl-alpha-neuraminosyl-(2->3)-beta-D-galactosyl-(1->3)-N-acetyl-alpha-D-galactosaminyl-(1<->1')-Lthreonine residue (CHEBI:156396)
- CMP-N-acetyl-beta-neuraminate [CMP-N-acetyl-β-neuraminate(2−)]: CHEBI:57812; formula C20H29N4O16P, charge -2; SMILES CC(=O)N[C@H]1[C@H]([C@H](O)[C@H](O)CO)O[C@](OP(=O)([O-])OC[C@H]2O[C@@H](n3ccc(N)nc3=O)[C@H](O)[C@@H]2O)(C(=O)[O-])C[C@@H]1O
Right side:
- a 3-O-{alpha-Neu5Ac-(2->3)-beta-D-Gal-(1->3)-[alpha-Neu5Ac-(2->6)]-alpha-D-GalNAc}-L-threonyl-[protein]: GENERIC:16763; reactive part a 3-O-{N-acetyl-alpha-neuraminosyl-(2->3)-beta-D-galactosyl-(1->3)-[N-acetyl-alpha-neuraminosyl-(2->6)]-N-acetyl-alpha-D-galactosaminyl}-L-threonine residue (CHEBI:156398)
- CMP [cytidine 5'-monophosphate(2−)]: CHEBI:60377; formula C9H12N3O8P, charge -2; SMILES Nc1ccn([C@@H]2O[C@H](COP(=O)([O-])[O-])[C@@H](O)[C@H]2O)c(=O)n1
- H(+) [hydron]: CHEBI:15378; formula H, charge 1; SMILES [H+]
Reaction SMILES (left to right): *N[C@H](C(*)=O)[C@@H](C)O[C@H]1O[C@H](CO)[C@H](O)[C@H](O[C@@H]2O[C@H](CO)[C@H](O)[C@H](O[C@]3(C(=O)[O-])C[C@H](O)[C@@H](NC(C)=O)[C@]([H])([C@H](O)[C@H](O)CO)O3)[C@H]2O)[C@H]1NC(C)=O.[H][C@@]1([C@H](O)[C@H](O)CO)O[C@](OP(=O)([O-])OC[C@H]2O[C@@H](N3C=CC(N)=NC3=O)[C@H](O)[C@@H]2O)(C(=O)[O-])C[C@H](O)[C@H]1NC(C)=O>>*N[C@H](C(*)=O)[C@@H](C)O[C@H]1O[C@H](CO[C@]2(C(=O)[O-])C[C@H](O)[C@@H](NC(C)=O)[C@]([H])([C@H](O)[C@H](O)CO)O2)[C@H](O)[C@H](O[C@@H]2O[C@H](CO)[C@H](O)[C@H](O[C@]3(C(=O)[O-])C[C@H](O)[C@@H](NC(C)=O)[C@]([H])([C@H](O)[C@H](O)CO)O3)[C@H]2O)[C@H]1NC(C)=O.NC1=NC(=O)N([C@@H]2O[C@H](COP(=O)([O-])[O-])[C@@H](O)[C@H]2O)C=C1.[H+]
Status: approved, chemically balanced.

Enzymes curated in Swiss-Prot (8 proteins, 4 organisms):
- Homo sapiens (Human): ST6GALNAC3, Alpha-N-acetylgalactosaminide alpha-2,6-sialyltransferase 3 (Q8NDV1; physiological direction left-to-right; experimental; PMID:16169874, PMID:17123352); ST6GALNAC6, Alpha-N-acetylgalactosaminide alpha-2,6-sialyltransferase 6 (Q969X2; physiological direction left-to-right; experimental; PMID:17123352); ST6GALNAC4, Alpha-N-acetyl-neuraminyl-2,3-beta-galactosyl-1,3-N-acetyl-galactosaminide alpha-2,6-sialyltransferase (Q9H4F1; physiological direction left-to-right; by similarity)
- Mus musculus (Mouse): St6galnac6, Alpha-N-acetylgalactosaminide alpha-2,6-sialyltransferase 6 (Q9JM95; physiological direction left-to-right; by similarity); St6galnac4, Alpha-N-acetyl-neuraminyl-2,3-beta-galactosyl-1,3-N-acetyl-galactosaminide alpha-2,6-sialyltransferase (Q9R2B6; physiological direction left-to-right; experimental; PMID:10207017); St6galnac3, Alpha-N-acetylgalactosaminide alpha-2,6-sialyltransferase 3 (Q9WUV2; physiological direction left-to-right; experimental; PMID:10207017)
- Bos taurus (Bovine): ST6GALNAC6, Alpha-N-acetylgalactosaminide alpha-2,6-sialyltransferase 6 (Q08E15; physiological direction left-to-right; by similarity)
- Rattus norvegicus (Rat): St6galnac3, Alpha-N-acetylgalactosaminide alpha-2,6-sialyltransferase 3 (Q64686; physiological direction left-to-right; by similarity)

Literature: PMID:17123352, PMID:10207017, PMID:10601645, PMID:16169874, PMID:8631773

These participants make up RHEA:65284: 3-O-[alpha-Neu5Ac-(2->3)-beta-D-Gal-(1->3)-alpha-D-GalNAc]-L-Thr-[protein] + CMP-N-acetyl-beta-neuraminate = a 3-O-{alpha-Neu5Ac-(2->3)-beta-D-Gal-(1->3)-[alpha-Neu5Ac-(2->6)]-alpha-D-GalNAc}-L-threonyl-[protein] + CMP + H(+)
Gene Ontology function: GO:0047290 alpha-N-acetylneuraminyl-2,3-beta-galactosyl-1,3-N-acetyl-galactosaminide 6-alpha-sialyltransferase activity
Specific form of: an alpha-Neu5Ac-(2->3)-beta-D-Gal-(1->3)-D-GlcNAc derivative + CMP-N-acetyl-beta-neuraminate = an alpha-Neu5Ac-(2->3)-beta-D-Gal-(1->3)-[alpha-Neu5Ac-(2->6)]-D-GlcNAc derivative + CMP + H(+) (RHEA:53896)
